pralidoxime
Dreissena polymorpha, Comparative Toxicogenomics Database, MeSH C028797

Interactions in context:
- pralidoxime inhibits the reaction [O,O-diethyl O-3,5,6-trichloro-2-pyridyl phosphate results in decreased expression of ACHE protein] (PMID 16085276)
